A drug

Properties
Formula: C12H13N5O2S
Exact mass: 291.0790
Mol weight: 291.33

Efficacy
Antibacterial

Class
Antibacterial
DG01787  Sulfonamide antibacterial

The drug described above: Sulfamidochrysoidine
KEGG drug D08542
Also called: Prontosil; Aseptil rojo (TN)

Classification
Drug groups > Antibacterial > DG01787  Sulfonamide antibacterial

Comment
Sulfonamide derivative
Same as: C07573

Cross-references
CAS: 103-12-8
PubChem: 96025227
ChEBI: 8464
LigandBox: D08542
J-GLOBAL: J8.625H
